mannuronan synthase
EC 2.4.1.33
Class: Transferases > Glycosyltransferases > Hexosyltransferases
Systematic name: GDP-alpha-D-mannuronate:mannuronan D-mannuronatetransferase
Also called: mannuronosyl transferase; alginate synthase (incorrect); alg8 (gene name); alg44 (gene name); GDP-D-mannuronate:alginate D-mannuronyltransferase

## Reaction
GDP-alpha-D-mannuronate + [(1->4)-beta-D-mannuronosyl]n = GDP + [(1->4)-beta-D-mannuronosyl]n+1

## Reactions in KEGG
GDP-D-mannuronate + (Alginate)n <=> GDP + (Alginate)n (R03129)
GDP-D-mannuronate + (beta-D-Mannuronate)n <=> (beta-D-Mannuronate)n + GDP (R08692)

## Substrates
GDP-alpha-D-mannuronate; [(1->4)-beta-D-mannuronosyl]n

## Products
GDP; [(1->4)-beta-D-mannuronosyl]n+1

## Pathways
Fructose and mannose metabolism (map00051)
Metabolic pathways (map01100)

## Comment
The enzyme catalyses the polymerization of beta-D-mannuronate residues into a mannuronan polymer, an intermediate in the biosynthesis of alginate. It is found in brown algae and in alginate-producing bacterial species from the Pseudomonas and Azotobacter genera.

## Orthologs
mannuronan synthase (alg8, K19290)
mannuronan synthase (alg44, K19291)

## History
EC 2.4.1.33 created 1972, modified 2015

## References
Lin TY and Hassid WZ. Pathway of algnic acid synthesis in the marine brown alga, Fucus gardneri Silva. J Biol Chem 241:5284-97 (1966) PMID:5954796
Remminghorst U and Rehm BH. In vitro alginate polymerization and the functional role of Alg8 in alginate production by Pseudomonas aeruginosa. Appl Environ Microbiol 72:298-305 (2006) PMID:16391057
Oglesby LL et al. Membrane topology and roles of Pseudomonas aeruginosa Alg8 and Alg44 in alginate  polymerization. Microbiology 154:1605-15 (2008) PMID:18524915
